MNXR137047: ala-L-glu-L transport via proton symport

Reaction: PMF [side 1] + Ala L glu L [side 1] = PMF [side 2] + Ala L glu L [side 2]
Mass and charge balanced. Transport between compartments.
Compounds:
- PMF (MNXM01; mnx:PMF), H, charge 1, SMILES [H+]
- Ala L glu L (MNXM8263; biggM:ala_L_glu__L)

The same reaction in each source database:
- ModelSEED rxn12523 (ala-L-glu-L transport via proton symport): H+ [outside] + ala-L-glu-L [outside] = H+ [inside] + ala-L-glu-L [inside]
